1-18:2-2-18:1-phosphatidylcholine (cpd25038) in ModelSEED biochemistry

formula C44H82NO8P, charge 0, mass 783.0; SMILES CCCCC/C=C\C/C=C\CCCCCCCC(=O)OC[C@H](COP(=O)([O-])OCC[N+](C)(C)C)OC(=O)CCCCCCC/C=C\CCCCCCCC; InChIKey RTAZWRZKFSTMOY-NMSVECGZSA-N

Synonyms: 1-linoleoyl-2-oleoyl-phosphatidylcholine; 18:2-18:1-PC; phosphatidylcholine (1-18:2-2-18:1)

MetaCyc CPD-8088

Formed in:
- H2O [inside] + ATP [inside] + 1-18:2-2-18:1-phosphatidylcholine [inside] => ADP [inside] + Phosphate [inside] + H+ [inside] + 1-18:2-2-18:1-phosphatidylcholine [outside] (rxn18215, EC 3.6.3.1)
- 1,2-(9Z-octadecenoyl)-sn-glycero-3-phosphocholine <=> 2 H+ + 1-18:2-2-18:1-phosphatidylcholine (rxn22846, EC 1.14.99.-)
- O2 + 2 H+ + 1,2-(9Z-octadecenoyl)-sn-glycero-3-phosphocholine + 2 FERROCYTOCHROME-B5 <=> 2 H2O + 1-18:2-2-18:1-phosphatidylcholine + 2 FERRICYTOCHROME-B5 (rxn41575, EC 1.14.19.22)
Consumed in:
- 1-18:2-2-18:1-phosphatidylcholine <=> 2 H+ + 1,2-(9Z,12Z-octadecadienoyl)-sn-glycero-3-phosphocholine (rxn22848, EC 1.14.99.-)
- 1-18:2-2-18:1-phosphatidylcholine <=> 2 H+ + 1-18:3-2-18:1-phosphatidylcholine (rxn22852, EC 1.14.99.-)
- O2 + 2 H+ + 1-18:2-2-18:1-phosphatidylcholine + 2 FERROCYTOCHROME-B5 <=> 2 H2O + 1-18:3-2-18:1-phosphatidylcholine + 2 FERRICYTOCHROME-B5 (rxn40623, EC 1.14.19.25)
- O2 + 2 H+ + 1-18:2-2-18:1-phosphatidylcholine + 2 FERROCYTOCHROME-B5 <=> 2 H2O + 1,2-(9Z,12Z-octadecadienoyl)-sn-glycero-3-phosphocholine + 2 FERRICYTOCHROME-B5 (rxn48402)